Reaction: allocryptopine,[reduced NADPH---hemoprotein reductase]:oxygen oxidoreductase (6-hydroxylating)
KEGG reaction R13760

[Equation]
Allocryptopine + [Reduced NADPH---hemoprotein reductase] + Oxygen <=> 6-Hydroxyallocryptopine + [Oxidized NADPH---hemoprotein reductase] + H2O
